Pathway: L-tryptophan biosynthesis
Organism: Haemophilus influenzae (strain PittGG)

Class: Amino-acid biosynthesis

Sub-pathway: L-tryptophan from chorismate
Step 2 of 5: Anthranilate phosphoribosyltransferase, gene trpD (CGSHiGG_00710), UniProt A5UEN6, EC 2.4.2.18
  N-(5-phospho-beta-D-ribosyl)anthranilate + diphosphate = 5-phospho-alpha-D-ribose 1-diphosphate + anthranilate [RHEA:11768]
  Cofactors: Mg(2+)
  Evidence for the pathway: by sequence model
Step 5 of 5: Tryptophan synthase alpha chain, gene trpA (CGSHiGG_01030), UniProt A5UEU6, EC 4.2.1.20
  (1S,2R)-1-C-(indol-3-yl)glycerol 3-phosphate + L-serine = D-glyceraldehyde 3-phosphate + L-tryptophan + H2O [RHEA:10532]
  Evidence for the pathway: by sequence model
Step 5 of 5: Tryptophan synthase beta chain, gene trpB (CGSHiGG_01025), UniProt A5UEU5, EC 4.2.1.20
  (1S,2R)-1-C-(indol-3-yl)glycerol 3-phosphate + L-serine = D-glyceraldehyde 3-phosphate + L-tryptophan + H2O [RHEA:10532]
  Cofactors: pyridoxal 5'-phosphate
  Function: The beta subunit is responsible for the synthesis of L-tryptophan from indole and L-serine.
  Evidence for the pathway: by sequence model
